Curated chemical-gene interactions, Comparative Toxicogenomics Database
Organism: Canis lupus familiaris

The compound results in increased expression of protein:
- CYP1A1 (PMID 10048153)

Compound: aroclor 1248 (MeSH C028617)
